Disease: Darier disease
KEGG disease H00715
Also called: Dyskeratosis follicularis
Category: Congenital malformation

Darier disease is a skin disorder with keratotic papules and plaques in seborrheic areas (central trunk, flexures, scalp, and forehead) and nail abnormalities. The disease usually starts at puberty and characterized by loss of cell-to-cell adhesion and abnormal keratinization. Darier disease is caused by mutations in ATP2A2, the gene encoding a sarco/endoplasmic reticulum Ca2+-ATPase. Because of some similarities in their etiopathology, Hailey-Hailey disease is often discussed together with Darier disease. Both diseases are autosomal dominantly inherited genodermatosis and are caused by abnormal epidermal calcium homeostasis.

[Genes]
  ATP2A2 (ATPase sarcoplasmic/endoplasmic reticulum Ca2+ transporting 2)

[Pathways]
  Calcium signaling pathway (hsa04020)

[Networks]
  Calcium signaling (nt06528)
  Efferocytosis (nt06535)

[Classification]
  Human diseases in ICD-11 classification > 14 Diseases of the skin > Genetic or developmental disorders affecting the skin > EC20  Genetic disorders of keratinisation
  Pathway-based classification of diseases > Signal transduction > nt06528  Calcium signaling
  Pathway-based classification of diseases > Cellular processes > nt06535  Efferocytosis

[Cross-references]
  ICD-11: EC20.2
  MeSH: D007644
  OMIM: 124200

[References]
  Savignac M et al. Darier disease : a disease model of impaired calcium homeostasis in the skin. Biochim Biophys Acta 1813:1111-7 (2011) PMID:21167218 [description, gene]
  Zeglaoui F et al. Dyskeratosis follicularis disease: case reports and review of the literature. J Eur Acad Dermatol Venereol 19:114-7 (2005) PMID:15649206 [description]
  Foggia L and Hovnanian A. Calcium pump disorders of the skin. Am J Med Genet C Semin Med Genet 131C:20-31 (2004) PMID:15468148 [description]
  Tomaszewska KA et al. The coexistence of Darier's disease and Hailey-Hailey disease symptoms. Postepy Dermatol Alergol 34:180-183 (2017) doi:10.5114/ada.2017.67087
